Olfr1408 (MGI:MGI:3031242)
Organism: Mus musculus
Type: Gene Ontology causal activity model

Annotated activities:
- Or10j27 acts causally upstream of or within G protein-coupled receptor signaling pathway [sequence alignment: PMID 14611657]
- Or10j27 acts causally upstream of or within sensory perception of smell [sequence alignment: PMID 14611657]
- Or10j27 has olfactory receptor activity [sequence alignment: PMID 14611657]
Other statements:
- Or10j27 (located in membrane) [sequence alignment: PMID 14611657]